Relations of Homo sapiens ALDOC in Comparative Toxicogenomics Database, through Pathway Commons
Pathway Commons computed the links between genes from records about chemicals. Many just mean that two genes share a chemical or a treatment in the cited papers.

ALDOC has its expression controlled by CNR2 [PMID 10821843]; FGF2 [PMID 37664457]; INS [PMID 28628672]; NOG [PMID 27188386].
ALDOC has its state changed by ABCC1 [PMID 12018890, 23052202, 26598702]; AQP9 [PMID 15336539, 16968895, 19100828, 23563754, 25953102, 26598702]; CSF3 [PMID 22940758, 26598702]; SLC2A1 [PMID 17064664, 26598702].
ALDOC is affected by (-)-epigallocatechin 3-gallate [PMID 31195006]; 1,10-phenanthroline [PMID 19502547]; 17beta-estradiol [PMID 20106945, 32145629]; 2,3,7,8-tetrachlorodibenzodioxine [PMID 19770486, 20106945, 23152189]; 2,4,6-tribromophenol [PMID 31675489]; 2,4-dibromophenyl 2,4,6-tribromophenyl ether [PMID 31675489]; 3-isobutyl-1-methyl-7H-xanthine [PMID 28628672]; 4,4'-sulfonyldiphenol [PMID 28628672, 34186270]; 4-hydroxyphenyl retinamide [PMID 16671099, 28973697]; 5-aza-2'-deoxycytidine [PMID 17908484]; Archazolid B [PMID 25218289]; Arsenic Trioxide [PMID 15725085, 26598702]; BKM120 [PMID 36139627]; Bisphenol B [PMID 34186270]; FREE Fe [PMID 20368581]; Iron [PMID 20368581]; Macrosphelide A; Resveratrol [PMID 15582268]; Vincristine [PMID 23649840]; Yessotoxin [PMID 30679557]; acrylamide [PMID 32763439]; aflatoxin B1 [PMID 19770486, 27153756]; all-trans-retinoic acid [PMID 15894607, 23724009, 33167477]; alpha phellandrene [PMID 25075043]; aristolochic acid A [PMID 33212167].
ALDOC is affected by atrazine [PMID 22378314]; benzo[a]pyrene [PMID 27901495]; benzo[a]pyrene diol epoxide I [PMID 19150397]; bisphenol A [PMID 25181051, 29275510, 30903817, 31675489, 32156529, 34186270 and 1 more]; bisphenol F [PMID 34186270]; butan-1-ol [PMID 29432896]; caffeine [PMID 35688186]; cannabidiol [PMID 34122009]; cisplatin [PMID 24280081, 27392435, 27594783]; cobalt dichloride [PMID 22202117, 24486526]; copper(II) oxide [PMID 25470785]; curcumin [PMID 17198877]; cyclosporin A [PMID 19770486, 20106945, 21632981, 25562108]; decabromodiphenyl ether [PMID 31675489]; dexamethasone [PMID 28628672]; dinophysistoxin 1 [PMID 28939011]; dioxygen [PMID 19502547, 20042640, 20880076, 24236059, 26516004]; dipotassium bis[mu-tartrato(4-)]diantimonate(2-) trihydrate [PMID 28713220]; dorsomorphin [PMID 27188386]; doxorubicin [PMID 29803840, 30031762]; ethanol [PMID 23378141]; ethyl methanesulfonate [PMID 23649840]; fluoxetine [PMID 37386098]; imatinib methanesulfonate [PMID 19208803]; indometacin [PMID 28628672].
ALDOC is affected by isobutanol [PMID 29432896]; ivermectin [PMID 32959892]; methyl methanesulfonate [PMID 23649840]; mifepristone [PMID 17584828]; nickel atom [PMID 25583101]; nickel sulfate [PMID 17382205, 22714537]; niclosamide [PMID 22576131, 36318118]; obeticholic acid [PMID 27939613]; oxaliplatin [PMID 17762391]; p-chloromercuribenzoic acid [PMID 26272509, 27188386]; paracetamol [PMID 29067470]; perfluorononanoic acid [PMID 32588087]; phenylmercury acetate [PMID 26272509, 27188386]; picoxystrobin [PMID 33512557]; potassium chromate [PMID 22714537]; quercetin [PMID 21632981]; rotenone [PMID 29955902]; silicon dioxide [PMID 25895662]; sodium arsenite [PMID 23648393, 28713220, 34032870]; sotorasib [PMID 36139627]; sulindac sulfide [PMID 16184548]; tapentadol [PMID 27317026]; thapsigargin [PMID 22378314]; theophylline [PMID 16083514]; thimerosal [PMID 27188386].
ALDOC is affected by torkinib [PMID 30679557]; trametinib [PMID 36139627]; triclosan [PMID 30510588]; tunicamycin [PMID 22378314, 29453283]; valproic acid [PMID 17963808, 23179753, 25979313, 29154799]; vorinostat [PMID 27188386]; zinc dichloride [PMID 22202117].